Organism: Homo sapiens
Category: Metabolite Pathway / Metabolic

Proteins:
Solute carrier organic anion transporter family member 1B1 (SLCO1B1, Q9Y6L6)

Compounds and other labels in the diagram:
Fosaprepitant; Liver

Summary:
Fosaprepitant is a drug that is not metabolized by the human body as determined by current research and biotransformer analysis. Fosaprepitant passes through the liver and is then excreted from the body mainly through the kidney.

References:
PMID 10358072, PMID 10601278, PMID 10644574

Pathway: Fosaprepitant Drug Metabolism (SMP0130918)